Pathway: glycine biosynthesis
Organism: Francisella tularensis subsp. holarctica (strain FTNF002-00 / FTA)

Class: Amino-acid biosynthesis

Sub-pathway: glycine from L-serine
Step 1 of 1: Serine hydroxymethyltransferase, gene glyA (FTA_0743), UniProt A7NB66, EC 2.1.2.1
  (6R)-5,10-methylene-5,6,7,8-tetrahydrofolate + glycine + H2O = (6S)-5,6,7,8-tetrahydrofolate + L-serine [RHEA:15481]
  Cofactors: pyridoxal 5'-phosphate
  Location: Cytoplasm
  Function: Catalyzes the reversible interconversion of serine and glycine with tetrahydrofolate (THF) serving as the one-carbon carrier. This reaction serves as the major source of one-carbon groups required for the biosynthesis of purines, thymidylate, methionine, and other important biomolecules. Also exhibits THF-independent aldolase activity toward beta-hydroxyamino acids, producing glycine and aldehydes, via a retro-aldol mechanism.
  Evidence for the pathway: by sequence model
